Caption: Pathway for the synthesis of Glu(12)-2-Glu(12) gemini surfactant.
Paper: Sugar based N,N′-didodecyl-N,N′digluconamideethylenediamine gemini surfactant as corrosion inhibitor for mild steel in 3.5% NaCl solution-effect of synergistic KI additive. Ruby Aslam, et al. Sci Rep. 2018;8:3690. PMC5829231, F1
Pathway figure: Pathway for the synthesis of Glu(12)-2-Glu(12) gemini surfactant
